Acot9, acyl-CoA thioesterase 9 (Macaca mulatta)
===============================================

Lipid-related gene in the LIPID MAPS Proteome Database (LMP013215). Gene ID 302640. UniProt Q5U2X8.

Synonyms: Acate2;
Alternate names: acyl-coenzyme A thioesterase 9, mitochondrial; acyl-Coenzyme A thioesterase 2, mitochondrial;
Map Location: Xq22
Domains: HotDog domain